Organism: Homo sapiens
Source: PhosphoSitePlus regulatory sites

Modified sites with a known effect (4):
- S155 phosphorylation: FPLRKTVsEPNLKLR | function: intracellular localization; phosphorylation | process: cell motility, altered; cytoskeletal reorganization; transcription, altered; cell growth, altered | note: important for VEGF-induced aorta ring angiogenesis; nucleo-cytoplasmic shuttling | PMID 15623513; 16980613; 18509061; 18617643
- S181 phosphorylation: NPLLRKEsAPPSLRR | function: intracellular localization | process: transcription, induced | PMID 17962809
- S358 phosphorylation: WPLSRTRsEPLPPSA | function: intracellular localization | process: cell motility, altered; cytoskeletal reorganization; transcription, altered; cell growth, altered | note: important for VEGF-induced aorta ring angiogenesis; nucleo-cytoplasmic shuttling | PMID 15623513; 18509061; 18617643
- S486 phosphorylation: RPLSRAQsSPAAPAS | function: intracellular localization | process: cell motility, altered; cytoskeletal reorganization; transcription, altered; cell growth, altered | note: important for VEGF-induced aorta ring angiogenesis; nucleo-cytoplasmic shuttling | PMID 15623513; 18509061; 18617643

Protein: HDAC7 (histone deacetylase 7)
Protein type: DEACETYLASE; Deacetylase; EC 3.5.1.98; Hydrolase
UniProt: Q8WUI4
